Tetrahydrofolate interconversion in Gloeothece citriformis (strain PCC 7424) (Cyanothece sp. (strain PCC 7424))

Class: One-carbon metabolism

Member: Bifunctional protein FolD, gene folD (PCC7424_0607), UniProt B7KEP3, EC 1.5.1.5, 3.5.4.9
  (6R)-5,10-methylene-5,6,7,8-tetrahydrofolate + NADP(+) = (6R)-5,10-methenyltetrahydrofolate + NADPH [RHEA:22812]
  (6R)-5,10-methenyltetrahydrofolate + H2O = (6R)-10-formyltetrahydrofolate + H(+) [RHEA:23700]
  Function: Catalyzes the oxidation of 5,10-methylenetetrahydrofolate to 5,10-methenyltetrahydrofolate and then the hydrolysis of 5,10-methenyltetrahydrofolate to 10-formyltetrahydrofolate.
  Evidence for the pathway: by sequence model
Member: Serine hydroxymethyltransferase, gene glyA (PCC7424_4802), UniProt B7KD38, EC 2.1.2.1
  (6R)-5,10-methylene-5,6,7,8-tetrahydrofolate + glycine + H2O = (6S)-5,6,7,8-tetrahydrofolate + L-serine [RHEA:15481]
  Cofactors: pyridoxal 5'-phosphate
  Location: Cytoplasm
  Evidence for the pathway: by sequence model
